One subsystem of iUMNK88_1353, a genome-scale metabolic model of Escherichia coli UMNK88: 1 reaction.

- H2O + Urocanate -> 4-Imidazolone-5-propanoate in the cytosol. Urocanase (EC 4.2.1.49), no gene assigned. Closed in the default model.

Subsystem: Histidine metabolism